Relations of Homo sapiens ZBED1 in Comparative Toxicogenomics Database, through Pathway Commons

ZBED1 is affected by (S)-colchicine [PMID 24211769]; 2-palmitoylglycerol [PMID 37199045]; 3,3',5-triiodo-L-thyronine [PMID 23397585]; N(alpha)-methyl-L-tryptophan [PMID 31054353]; Vitamin E [PMID 19244175]; acrolein [PMID 32699268]; adenine [PMID 24211769]; aflatoxin B1 [PMID 27153756]; alpha-pinene [PMID 32699268]; aristolochic acid A [PMID 33212167]; atrazine [PMID 22378314, 25929836]; butanal [PMID 26079696]; cisplatin [PMID 24211769]; copper(II) sulfate [PMID 19549813]; diallyl trisulfide [PMID 34995734]; doxorubicin [PMID 29803840]; ethyl methanesulfonate [PMID 24211769]; etoposide [PMID 24211769]; hydroxyurea [PMID 24211769]; iron dichloride [PMID 35984750]; mitomycin C [PMID 24211769]; ozone [PMID 32699268, 35430440]; paracetamol [PMID 21420995]; phenobarbital [PMID 19159669]; pterostilbene [PMID 22450950].
ZBED1 is affected by silicon dioxide [PMID 34973136]; sunitinib [PMID 31533062]; temozolomide [PMID 31758290]; titanium dioxide [PMID 34973136]; valproic acid [PMID 29154799]; volatile organic compound [PMID 32699268].